DNMT3A-SETDB1 complex
Homo sapiens, CORUM

The histone methyltransferase SETDB1 and the DNA methyltransferase DNMT3A interact directly and localize to promoters silenced in cancer cells (PMID: 16682412).

Functions: DNA (cytosine-5-)-methyltransferase activity; regulation of DNA-templated transcription; transcription repressor complex
Drugs: The two DNMT inhibitors azacitidine (5-Aza) and decitabine are hypomethylating agents (HMAs) currently approved for clinical use (PMID: 29301553). They are the most commonly used nucleoside agents in cancer. After cellular uptake, the first limiting step is the ATP-dependent phosphorylation of nucleosides to form monophosphorylated nucleotides. These monophosphorylated nucleotides are incorporated into DNA in the place of cytosine. Then, DNMTs recognize the azacytosine-guanine dinucleotide and catalyze the methylation reaction by forming a covalent bond with the cytosine ring. The covalent complex at C6 cannot be resolved through b-elimination, because of the presence of a nitrogen atom at position 5. Covalently trapped DNMTs are degraded, resulting in the depletion of cellular DNMTs (PMID: 34452630).
Cell line: COS-7cells, HeLa cells
Purification: coimmunoprecipitation; gst pull down
Reference: PMID 16682412

Subunits (2):
- DNMT3A (DNA methyltransferase 3 alpha): DNA (cytosine-5)-methyltransferase 3A
- SETDB1 (SET domain bifurcated histone lysine methyltransferase 1): Histone-lysine N-methyltransferase SETDB1
